Text mining of the figure suggests these Homo sapiens genes: ATF6, TRAF2, ELF2, ATF4

Caption: Signal transduction pathway in the UPR. In the human UPR caspase 4 substitutes for caspase 12. In yeast and filamentous fungi, the IRE1-XBP-1 (Hac1p/HACA) pathway is the only known UPR signal transduction pathway. [Reprinted in modified form with permission from Bentham Science Publishers from Schröder M, Kaufman, RJ (2006) Divergent roles of IRE1α and PERK in the unfolded protein response. Curr Mol Med 6:5–36]
Paper: Engineering eukaryotic protein factories. Martin Schröder. Biotechnol Lett. 2008 Feb;30(2):187-196. PMC2151841, Fig. 4
Pathway figure: Signal transduction pathway in the UPR
